GDP-mannose:N-linked oligosaccharide alpha-1,6-D-mannosyltransferase
KEGG reaction R06986

Equation
GDP-D-mannose + G00011 <=> GDP + G10694

Enzymes
* initiation-specific alpha-1,6-mannosyltransferase (EC 2.4.1.232)
